fat-2 (Delta(12) fatty acid desaturase fat-2, G5EGA5), Caenorhabditis elegans
============================================================

Lipid metabolism enzyme curated in SwissLipids (SLP:000000266). Curated reactions: 7.

- (9Z)-tetradecenoyl-CoA + 2 [Fe(II)-cytochrome b5] + 2 H+ + O2 => (9Z,12Z)-tetradecadienoyl-CoA + 2 [Fe(III)-cytochrome b5] + 2 H2O [RHEA:42177]
- (6Z,9Z,12Z)-octadecatrienoyl-CoA + 2 [Fe(II)-cytochrome b5] + 2 H+ + O2 => (6Z,9Z,12Z,15Z)-octadecatetraenoyl-CoA + 2 [Fe(III)-cytochrome b5] + 2 H2O [RHEA:42181]
- (9Z)-pentadecenoyl-CoA + 2 [Fe(II)-cytochrome b5] + 2 H+ + O2 => (9Z,12Z)-pentadecadienoyl-CoA + 2 [Fe(III)-cytochrome b5] + 2 H2O [RHEA:42193]
- (9Z)-heptadecenoyl-CoA + 2 [Fe(II)-cytochrome b5] + 2 H+ + O2 => (9Z,12Z)-heptadecadienoyl-CoA + 2 [Fe(III)-cytochrome b5] + 2 H2O [RHEA:42197]
- 2 [Fe(II)-cytochrome b5] + O2 + (9Z)-hexadecenoyl-CoA + 2 H(+) => 2 H2O + (9Z,12Z)-hexadecadienoyl-CoA + 2 [Fe(III)-cytochrome b5] [RHEA:45097]
- 2 [Fe(II)-cytochrome b5] + O2 + 2 H(+) + (9Z)-octadecenoyl-CoA => 2 H2O + (9Z,12Z)-octadecadienoyl-CoA + 2 [Fe(III)-cytochrome b5] [RHEA:25857]
- (9Z,12Z)-octadecadienoyl-CoA + 2 [Fe(II)-cytochrome b5] + 2 H+ + O2 => (9Z,12Z,15Z)-octadecatrienoyl-CoA + 2 [Fe(III)-cytochrome b5] + 2 H2O [RHEA:66041]